GATA-4: pathway-derived functional interactions
Reactome functional interaction network. Organism: Homo sapiens.

GATA-4 is acted on by [activation] BMP10, BMP2, BMP4, BMP5, MAP3K7, SMAD1, SMAD4, SMAD6, TGFBR2.
GATA-4 is functionally linked, without direction, to [same complex, shared input] MEF2C, NKX2-5.
GATA-4 is functionally linked, without direction, to [same complex] ATF2.
GATA-4 is functionally linked, without direction, to [same reaction] BMP7, SMAD5.